Inhibition of Fyna leading to increased mortality via decreased eye size (Microphthalmos)
Adverse outcome pathway 399, AOP-Wiki. Short name: Inhibition of Fyna leading to increased mortality

Abstract:
This AOP starts with inhibition of Fyna (Src family tyrosine kinase A) activity and leads to increased mortality (AO) via reduced eye size (microphthalmos). Inhibition of Fyna activity is defined as the molecular initiating event (MIE) that leads to reduction in Plxna2 phosphatase activity (KE1). Reduction in Plxna2 activity leads to overexpression of rasl11b (KE2). Increased levels of Rasl11b cause reduction of cell proliferation in the developing eye (KE3). Reduced cell proliferation in the developing eye leads to reduced eye size (KE4) which in turn leads to altered visual function (KE5). It is in some cases accompanied with severe eye deformation which can lead to increase in mortality for the individual. Fyna can be inhibited by pharmaceuticals, such as Saracatinib, Mastinib, Staurosporine and Rosmarinic acid, as has been shown in several in vitro studies. As Fyna kinase inhibition is being intensively studied in the fields of Alzheimer's disease and anti-inflammatory therapy, the use of the inhibitors has the potential to significantly increase in the following decades. The key events described in this AOP were mostly studied in Zebrafish (Danio rerio) but can be theoretically transferred to other vertebrates as the involved genes are highly similar among vertebrates.

Events in order:
1. Molecular initiating event: Inhibition of Fyna [molecular level]
2. Key event: Inhibition of Plxna2 [molecular level]
3. Key event: Overexpression of rasl11b [molecular level]
4. Key event: Decrease, Cell proliferation [cellular level]
5. Key event: Decreased, Eye size [organ level]
6. Key event: Altered, Visual function [organ level]
7. Adverse outcome: Increased Mortality [population level]
8. Adverse outcome: Decrease, Population growth rate [population level]

Causal links:
- Inhibition of Fyna -> Inhibition of Plxna2 (adjacent, evidence moderate, quantitative understanding low)
- Inhibition of Plxna2 -> Overexpression of rasl11b (adjacent, evidence low, quantitative understanding low)
- Overexpression of rasl11b -> Decrease, Cell proliferation (adjacent, evidence high, quantitative understanding low)
- Decrease, Cell proliferation -> Decreased, Eye size (adjacent, evidence high, quantitative understanding low)
- Decreased, Eye size -> Altered, Visual function (adjacent)
- Altered, Visual function -> Increased Mortality (adjacent)
- Increased Mortality -> Decrease, Population growth rate (adjacent, evidence high, quantitative understanding high)

Prototypical stressors: Rosmarinic acid; Saracatinib (CAS 379231-04-6); Staurosporine (CAS 62996-74-1)

Taxa (evidence): zebrafish (high)
Life stages: During brain development (high)

Background:
The motivation behind building the AOP was methodological. Our team has recently developed molecular causal networks for developmental cardiotoxicity and neurotoxicity in zebrafish (doi.org/10.1021/acs.chemrestox.0c00095). These networks are highly curated, but rather large, going from adverse outcomes on the organ level upstream to wherever evidence takes us (many times finishing at what would be called MIEs). As there are many causal networks already present on the http://causalbionet.com/ (mostly for humans and for lung conditions), we were wondering how the rich knowledge available in causal pathways could be translated to AOPs. The AOP described in this document is one such example.

Evidence for chemical initiation (Inhibition of Fyna):
Evidence for perturbation of Fyna is available for rosmarinic acid (Jelić et al., 2007), stauroporine (Kinoshita et al., 2006; Lamers et al., 2003) and AZD0530 (Green et al., 2009, Morisot et al., 2019).

Regulatory relevance (Increased Mortality):
Increased mortality is one of the most common regulatory assessment endpoints, along with reduced growth and reduced reproduction.

Regulatory relevance (Decrease, Population growth rate):
Maintenance of sustainable fish and wildlife populations (i.e., adequate to ensure long-term delivery of valued ecosystem services) is a widely accepted regulatory goal upon which risk assessments and risk management decisions are based.

Overall assessment:
An overall assessment of this AOP shows that there is moderate biological plausibility to support a qualitative link between the Fyna kinase inhibition to the KE5 of altered visual function and high evidence linking KE5 to decreased population trajectory. Biological plausibility is considered moderate because there is ample evidence from gain- and loss- of function experiments and knock out animal models that support the relationships between key events and are consistent with current biological knowledge. A score of high in this respect would require further evidence for chemical inhibition or experimental downregulation of zebrafish Fyna kinase and direct or more extensive evidence linking Plxna2 inhibition to rasl11b overexpression. The evidence for essentiality of the KEs is mostly missing therefore the overall assessment of essentiality is low. The same goes for empirical support, currently there is no evidence for empirical support. Additional studies are needed to obtain data for empirical support, therefore, the empirical support of KERs is considered is low.

Domain of applicability:
Life stage: The current AOP is applicable from minutes after fertilization (0 hpf) and up to end of gastrulation phase (~10.33 hpf) (Rongish & Kinsey, 2000). After gastrulation phase Fyna kinase is not bserved in developing zebrafish and inhibition of Fyna kinase is not applicable.
Taxonomic: This AOP is based on experimental evidence from studies on zebrafish, but is potentially also relevant to other vertebrates, because of conservation of all involved key events (Fyna activation, Sema/Plxna signaling, Rasl11b, Eye development).
Sex: Sex differences are typically not investigated in tests using early life stages of zebrafish and it is currently unclear whether sex-related differences are important in this AOP.

Essentiality of the key events:
Support for Essentiality of KEs | Defining Question: Are downstream KEs and/or the AO prevented if an upstream KE is blocked? High (Strong): Direct evidence from specifically designed experimental studies illustrating essentiality for at least one of the important KEs (e.g. stop/reversibility studies, antagonism, knock out models, etc.). Moderate: Indirect evidence that sufficient modification of an expected modulating factor attenuates or augments a KE leading to increase in KE down or AO. Low (Weak): No or contradictory experimental evidence of the essentiality of any of the KEs.
MIE: Inhibition of Fyna | Low: No experimental evidence of essentiality.
KE1: Inhibition of Plxna2 | Moderate: reduced eye size phenotype can be rescued by plxna2 activation (St Clair et al., 2018).
KE2: Overexpression of rasl11b | Low: No experimental evidence of essentiality.
KE3: Decreased cell proliferation | Low: No experimental evidence of essentiality.
KE4: Decreased eye size | Low: No experimental evidence of essentiality.
KE5: Altered visual function | Low: No experimental evidence of essentiality.
AO: Increased mortality | High: Inability to perceive the environment leads to increase in mortality (Dehnert et al., 2019; Besson et al., 2020).
AO: Decrease of population trajectory | High: decrease in population trajectory is an imminent result of increased mortality (Rearick et al., 2018).

Weight of evidence:
Support for Biological Plausibility of KERs | Defining Question: Is there a mechanistic relationship between KEup and KEdown consistent with established biological knowledge? High (Strong): Extensive understanding of the KER based on extensive previous documentation and broad acceptance. Moderate: KER is plausible based on analogy to accepted biological relationships, but scientific understanding is incomplete. Low (Weak): Empirical support for association between KEs, but the structural or functional relationship between them is not understood.
KER1: Inhibition of Fyna leads to inhibition of Plxna2 | Moderate: Extensive understanding of Fyna phosphorylating activity and consequent changes in Plxna2 signalization, but there is currently no data on chemical inhibition of zebrafish Fyna kinase.
KER2: Inhibition of Plxna2 leads to overexpression of rasl11b | Low: There is missing direct evidence for the relationship and poor functional and structural understanding of interactions
KER3: Overexpression of rasl11b leads decreased cell proliferation | High: Impact of Rasl11b on cell proliferation is well understood across different taxonomic groups.
KER4: Decreased cell proliferation leads to decreased eye size | High: Extensive understanding that decreased proliferation of RPCs leads to decreased eye size.
KER5: Decreased eye size leads to altered Visual function | High: Extensive understanding that changes in eye size greatly effect visual function
KER6: Altered visual function leads to increased mortality | High: Extensive understanding that defective visual function greatly increases the chance of death due to various factors
KER7: Increased mortality leads to decrease of population trajectory | High: Extensive understanding that increased mortality on individual level decreases population trajectory
Empirical support: Currently there is no sufficient evidence to estimate the weight of the evidence of empirical support for KERs in this AOP. Further more specific research on the relationships between the entities involved in the AOP is needed.

Quantitative considerations:
Data to support the quantitative understanding of this AOP is currently lacking.

References:
Babkiewicz, E., Bazała, M., Urban, P., Maszczyk, P., Markowska, M., & Maciej Gliwicz, Z. (2020). The effects of temperature on the proxies of visual detection of Danio rerio larvae: observations from the optic tectum. https://doi.org/10.1242/bio.047779
Besson, M., Feeney, W. E., Moniz, I., François, L., Brooker, R. M., Holzer, G., Metian, M., Roux, N., Laudet, V., & Lecchini, D. (n.d.). Anthropogenic stressors impact fish sensory development and survival via thyroid disruption. https://doi.org/10.1038/s41467-020-17450-8
Challa, A. K., & Chatti, K. (2013). Conservation and Early Expression of Zebrafish Tyrosine Kinases Support the Utility of Zebrafish as a Model for Tyrosine Kinase Biology. 10(3). https://doi.org/10.1089/zeb.2012.0781
Corral-López, A., Garate-Olaizola, M., Buechel, S. D., Kolm, N., & Kotrschal, A. (2017). On the role of body size, brain size, and eye size in visual acuity. Behavioral Ecology and Sociobiology, 71(12). https://doi.org/10.1007/s00265-017-2408-z
Dehnert, G. K., Karasov, W. H., & Wolman, M. A. (2019). 2,4-Dichlorophenoxyacetic acid containing herbicide impairs essential visually guided behaviors of larval fish. Aquatic Toxicology, 209(October 2018), 1–12. https://doi.org/10.1016/j.aquatox.2019.01.015
Emerson, S. E., St. Clair, R. M., Waldron, A. L., Bruno, S. R., Duong, A., Driscoll, H. E., Ballif, B. A., McFarlane, S., & Ebert, A. M. (2017). Identification of target genes downstream of semaphorin6A/PlexinA2 signaling in zebrafish. Developmental Dynamics, 246(7), 539–549. https://doi.org/10.1002/dvdy.24512
Franco, M., & Luca Tamagnone, &. (2008). Tyrosine phosphorylation in semaphorin signalling: shifting into overdrive. EMBO Reports, 9, 865–871. https://doi.org/10.1038/embor.2008.139
Green, T. P., Fennell, M., Whittaker, R., Curwen, J., Jacobs, V., Allen, J., Logie, A., Hargreaves, J., Hickinson, D. M., Wilkinson, R. W., Elvin, P., Boyer, B., Carragher, N., Plé, P. A., Bermingham, A., Holdgate, G. A., Ward, W. H. J., Hennequin, L. F., Davies, B. R., & Costello, G. F. (2009). Preclinical anticancer activity of the potent, oral Src inhibitor AZD0530. Molecular Oncology, 3(3), 248–261. https://doi.org/10.1016/j.molonc.2009.01.002
He, H., Dai, J., Zhuo, R., Zhao, J., Wang, H., Sun, F., Zhu, Y., & Xu, D. (2018). Study on the mechanism behind lncRNA MEG3 affecting clear cell renal cell carcinoma by regulating miR-7/RASL11B signaling. Journal of Cellular Physiology, 233(12), 9503–9515. https://doi.org/10.1002/jcp.26849
Kennedy, B. N., Stearns, G. W., Smyth, V. A., Ramamurthy, V., Van Eeden, F., Ankoudinova, I., Raible, D., Hurley, J. B., & Brockerhoff, S. E. (2004). Zebrafish rx3 and mab21l2 are required during eye morphogenesis. Developmental Biology, 270(2), 336–349. https://doi.org/10.1016/j.ydbio.2004.02.026
Le, H. G., Dowling, J. E., & Cameron, D. J. (2012). Early retinoic acid deprivation in developing zebrafish results in microphthalmia. Visual Neuroscience, 29(4–5), 219–228. https://doi.org/10.1017/S0952523812000296
Nygaard, H. B., Van Dyck, C. H., & Strittmatter, S. M. (2014). Fyn kinase inhibition as a novel therapy for Alzheimer’s disease. Alzheimer’s Research and Therapy, 6(1), 1–8. https://doi.org/10.1186/alzrt238
Rongish BJ, Kinsey WH. Transient nuclear localization of Fyn kinase during development in zebrafish. Anat Rec. 2000 Oct 1;260(2):115-23. doi: 10.1002/1097-0185(20001001)260:2<115::AID-AR10>3.0.CO;2-C. PMID: 10993948.
Sasaki, Y., Cheng, C., Uchida, Y., Nakajima, O., Ohshima, T., Yagi, T., Taniguchi, M., Nakayama, T., Kishida, R., Kudo, Y., Ohno, S., Nakamura, F., & Goshima, Y. (2002). Fyn and Cdk5 Mediate Semaphorin-3A Signaling, Which Is Involved in Regulation of Dendrite Orientation in Cerebral Cortex drite guidance in the cerebral cortex. We propose a signal transduction pathway in which Fyn and Cdk5 mediate neuronal guidance regula. Neuron, 35, 907–920.